Autophagic cell death in breast tumor cells
Cytotoxic Autophagy in Cancer Therapy. Khushboo Sharma, et al. Int J Mol Sci. 2014 Jun;15(6):10034-10051. PMC4100138, F1

Autophagic cell death in breast tumor cells. In the canonical pathway, Beclin-1 is essential for the initiation of autophagy. Bcl-2 binds to Beclin-1 and interferes with its capacity to promote autophagy; conversely, silencing of Bcl-2 can lead to autophagic cell death. Autophagy induced in the non-canonical pathway is independent of Beclin-1 function. Resveratrol is one agent that induces non-canonical autophagic cell death in breast tumor cells. Endoplasmic reticulum (ER) stress mediates autophagy by inhibiting the AKT/mTOR/4EBP1 signaling pathway and can induce both apoptosis and autophagic cell death. Autophagic cell death can serve as a backup mechanism in cells where apoptosis is inhibited, by agents such as the caspase inhibitor, z-VAD-Fmk. Intraconversion between cytoprotective autophagy and autophagic cell death can be observed in MCF-7 and ZR-75-1 breast tumor cells when radiation treatment is combined with vitamin D or a vitamin D analog.

Possible Homo sapiens genes, matched automatically to the figure's text: BECN1, VIT, EIF4EBP1, MTOR, AKT1, AKT2, AKT3
